SH3 and cysteine rich domain family
Organism: Homo sapiens
Source: HGNC, mainclass

Members (3):
- STAC, STAC2, STAC3